Subunit: NR4A1
Organism: Homo sapiens

Complexes listed under this subunit:
1. NR4A1 x4 [PDB; PDB:4ree, PDB:4whf, PDB:4kzi, PDB:8z5a, PDB:4jgv, PDB:8wuy, PDB:3v3e, PDB:8y7l]